MNXR179480: RXN-6545

Reaction: gibberellin A12 aldehyde (MNXM525869) + O2 (MNXM735438) + NADPH (MNXM738702) = gibberellin A14 aldehyde (MNXM5767) + NADP(+) (MNXM5)
Not balanced or not checked.
Compounds:
- gibberellin A12 aldehyde (MNXM525869; chebi:57432), C20H27O3, charge -1, SMILES C=C1C[C@]23C[C@H]1CC[C@H]2[C@]1(C)CCC[C@@](C)(C(=O)[O-])[C@H]1[C@@H]3C=O
- O2 (MNXM735438; chebi:15379), O2, charge 0, SMILES O=O
- NADPH (MNXM738702; chebi:57783), C21H26N7O17P3, charge -4, SMILES NC(=O)C1=CN([C@@H]2O[C@H](COP(=O)([O-])OP(=O)([O-])OC[C@H]3O[C@@H](N4C=NC5=C4N=CN=C5N)[C@H](OP(=O)([O-])[O-])[C@@H]3O)[C@@H](O)[C@H]2O)C=CC1
- gibberellin A14 aldehyde (MNXM5767; chebi:143960), C20H27O4, charge -1, SMILES C=C1C[C@]23C[C@H]1CC[C@H]2[C@]1(C)CC[C@H](O)[C@@](C)(C(=O)[O-])[C@H]1[C@@H]3C=O
- NADP(+) (MNXM5; chebi:58349), C21H25N7O17P3, charge -3, SMILES NC(=O)C1=CC=C[N+]([C@@H]2O[C@H](COP(=O)([O-])OP(=O)([O-])OC[C@H]3O[C@@H](N4C=NC5=C4N=CN=C5N)[C@H](OP(=O)([O-])[O-])[C@@H]3O)[C@@H](O)[C@H]2O)=C1

The same reaction in each source database:
- ModelSEED rxn30876 (RXN-6545; reac_869): NADPH + O2 + Gibberellin A12 aldehyde = NADP + Gibberellin A14 aldehyde
